rhto: Transport, extracellular
Organism: Rhodotorula toruloides
3 reactions and 4 genes.

reaction | equation | compartment | EC | gene rule | PMID
t_0027: decane transport e--c | decane [extracellular] <-> decane [cytoplasm] | several | - | RHTO_00266 or RHTO_01810 or RHTO_02583 or RHTO_07037 | -
t_0028: hexadecane transport e--c | hexadecane [extracellular] <-> hexadecane [cytoplasm] | several | - | RHTO_00266 or RHTO_01810 or RHTO_02583 or RHTO_07037 | -
t_0037: dodecane transport e--c | dodecane [extracellular] <-> dodecane [cytoplasm] | several | - | RHTO_00266 or RHTO_01810 or RHTO_02583 or RHTO_07037 | -